SAP30 (SGD:S000004876)
Organism: Saccharomyces cerevisiae S288C
Type: Gene Ontology causal activity model

Annotated activities:
- SAP30 acts in negative regulation of silent mating-type cassette heterochromatin formation [mutant phenotype: PMID 10388812]
- SAP30 acts in positive regulation of invasive growth in response to glucose limitation [mutant phenotype: PMID 18202364]
- SAP30 acts in positive regulation of transcription by RNA polymerase II (part of cellular response to heat; input ALD3) [mutant phenotype: PMID 20398213]
- SAP30 acts in positive regulation of transcription by RNA polymerase II (part of cellular response to heat) [mutant phenotype: PMID 20398213]
- SAP30 acts in positive regulation of transcription by RNA polymerase II [mutant phenotype: PMID 17210643]
- SAP30 acts in positive regulation of transcription by RNA polymerase II (part of cellular response to heat; input CTT1) [mutant phenotype: PMID 20398213]
- SAP30 acts in negative regulation of transcription by RNA polymerase I [mutant phenotype: PMID 19270272]
- SAP30 acts in negative regulation of rDNA heterochromatin formation [mutant phenotype: PMID 16286008]
- SAP30 has transcription corepressor activity [mutant phenotype: PMID 9651585]
Other statements:
- SAP30 (part of Rpd3L complex) [direct assay: PMID 16314178]
- SAP30 (part of Rpd3L-Expanded complex) [high throughput direct assay: PMID 19040720]